RhaR - Micrococcineae
Micrococcineae, RegPrecise 3

Biological process: Rhamnose utilization
Effector: Rhamnose
Regulator family: LacI
Regulator type: Transcription factor
Regulation mode: repressor
Genomes: Arthrobacter aurescens TC1 (11 genes); Arthrobacter sp. FB24 (18 genes); Brachybacterium faecium DSM 4810 (7 genes); Arthrobacter chlorophenolicus A6 (19 genes); Beutenbergia cavernae DSM 12333 (3 genes)
Most common sites: AATTTGAATCGTAACAAATG, CAAATGAAACGATTCAAAGA, TCTTTGAATCGTTTCATTTG, CATTTGTTACGATTCAAATT, GGTTTGAATCGTTACATTTT, ATATTGTATCGATTCAGAAC

Regulated gene orthologs, most conserved first:
- rhaI (Predicted L-rhamnose isomerase RhaI (EC 5.3.1.14)): 5 of 5 genomes (AAur_3715, Arth_3306, Bfae_29630, Achl_3107, Bcav_3624)
- rhaEW (Predicted rhamnulose-1-phosphate aldolase (EC 4.1.2.19) / Predicted lactaldehyde dehydrogenase (EC 1.2.1.22)): 5 of 5 genomes (AAur_3716, Arth_3305, Bfae_29640, Achl_3106, Bcav_3625)
- rhaB (Rhamnulokinase (EC 2.7.1.5)): 5 of 5 genomes (AAur_3717, Arth_3304, Bfae_29650, Achl_3105, Bcav_3626)
- rhaR (Transcriptional regulator of rhamnose utilization, LacI family): 4 of 5 genomes (AAur_3713, Arth_3308, Bfae_29660, Achl_3109)
- rhaM (L-rhamnose mutarotase): 3 of 5 genomes (AAur_3714, Arth_3307, Achl_3108)
- AAur_3304 (oxidoreductase domain protein): 3 of 5 genomes (AAur_3304, Arth_3318, Achl_3117)
- rhiN (Putatuve rhamnogalacturonides ABC transporter, substrate-binding protein): 3 of 5 genomes (AAur_3309, Arth_3324, Achl_3124)
- rhiF (Putatuve rhamnogalacturonides ABC transporter, permease component 1): 3 of 5 genomes (AAur_3308, Arth_3323, Achl_3123)
- rhiG (Putatuve rhamnogalacturonides ABC transporter, permease component 2): 3 of 5 genomes (AAur_3307, Arth_3322, Achl_3122)
- AAur_3306 (hypothetical protein): 3 of 5 genomes (AAur_3306, Arth_3321, Achl_3121)
- AAur_3305 (putative transmembrane efflux protein (MFS)): 3 of 5 genomes (AAur_3305, Arth_3320, Achl_3120)
- ytcQ (Predicted unsaturated rhamnogalacturonyl ABC transporter, substrate-binding component): 2 of 5 genomes (Arth_3316, Achl_3114)
- yteP (Predicted unsaturated rhamnogalacturonyl ABC transporter, permease component 1): 2 of 5 genomes (Arth_3315, Achl_3113)
- ytcP (Predicted unsaturated rhamnogalacturonyl ABC transporter, permease component 2): 2 of 5 genomes (Arth_3314, Achl_3112)
- yesT (Rhamnogalacturonan acetylesterase): 2 of 5 genomes (Arth_3313, Achl_3111)
- yesU (hypothetical protein): 2 of 5 genomes (Arth_3312, Achl_3110)
- yteU (Putative membrane enzyme for rhamnogalaturonan degradation): 2 of 5 genomes (Arth_3317, Achl_3116)
- ramA1 (alpha-L-rhamnosidase): 2 of 5 genomes (Arth_1969, Achl_3118)
- ramA (Alfa-L-rhamnosidase (EC 3.2.1.40)): 1 of 5 genomes (Bfae_29670)
- rhaY (Predicted L-rhamnose permease RhaY): 1 of 5 genomes (Bfae_28350)
- ramA2 (alpha-L-rhamnosidase): 1 of 5 genomes (Bfae_28340)
